KYAT1 (Homo sapiens): relations recorded in HumanCyc
Pathway Commons derived these pairs by rule from the database's reactions. Any PMIDs belong to those reactions, and may not test the pair.

KYAT1 catalyses a step that follows the step catalysed by ABAT [PMID 15606768]; ANPEP [PMID 7883047]; D2HGDH [PMID 15070399, 15606768]; GLUL [PMID 7883047, 8294935, 8551033, 9359847, 15364907, 16267323 and 2 more]; GOT1 [PMID 2225456, 3346220, 6930651, 7113743, 7460273, 8908429 and 8 more]; GOT1L1 [PMID 15606768]; GPT [PMID 1931970, 8908429, 9866202, 10559215, 10756023, 11863375 and 4 more]; GPT2 [PMID 8908429, 9866202, 10559215, 10756023, 11863375, 13357462 and 3 more]; IDH1 [PMID 319948, 894284, 3003502, 4436326, 5114531, 8908429 and 7 more]; IDH2 [PMID 11969, 319948, 894284, 3003502, 4436326, 5114531 and 6 more]; IL4I1 [PMID 7883047]; L2HGDH [PMID 15606768]; PSAT1 [PMID 8908429, 10559215, 10756023, 12633500, 13357462, 15016471 and 1 more]; SLC38A1 [PMID 7883047, 10891391]; SLC38A5 [PMID 7883047]; SLC3A2 [PMID 7883047, 22093698]; SLC7A6 [PMID 7883047].
KYAT1 catalyses a step that precedes the step catalysed by ABAT [PMID 15606768]; AGXT [PMID 6783036, 7883047]; AGXT2 [PMID 7883047]; CPS1 [PMID 6249820, 7248316, 7883047]; EARS2 [PMID 15606768]; EPRS1 [PMID 15606768]; FARS2 [PMID 7883047]; FARSA [PMID 7883047]; FARSB [PMID 7883047]; FPGS [PMID 8662720, 8908429, 10559215, 10756023, 10777604, 13357462 and 2 more]; GAD1 [PMID 1924293, 8088791, 8908429, 10559215, 10673368, 10756023 and 3 more]; GAD2 [PMID 1924293, 8088791, 8908429, 10559215, 10673368, 10756023 and 3 more]; GCLC [PMID 8908429, 9675072, 10559215, 10756023, 13357462, 15016471 and 2 more]; GCLM [PMID 8908429, 9675072, 10559215, 10756023, 13357462, 15016471 and 2 more]; GLUL [PMID 7883047, 8551033, 8908429, 9359847, 10559215, 10756023 and 4 more]; GMPR [PMID 7883047]; GMPR2 [PMID 7883047]; GNPDA1 [PMID 7883047]; GNPDA2 [PMID 7883047]; GOT1 [PMID 2225456, 3346220, 6930651, 7113743, 7460273, 8908429 and 8 more]; GOT1L1 [PMID 15606768]; GPT [PMID 1931970, 7883047, 8908429, 9866202, 10559215, 10756023 and 5 more]; GPT2 [PMID 7883047, 8908429, 9866202, 10559215, 10756023, 11863375 and 4 more]; IL4I1 [PMID 7883047]; LDHA [PMID 7883047, 11276087].
KYAT1 catalyses a step that precedes the step catalysed by LDHAL6A [PMID 7883047]; LDHAL6B [PMID 7883047]; LDHB [PMID 7883047, 11276087]; LDHC [PMID 7883047, 11276087]; MARS1; MARS2; NAGS [PMID 7126172, 15606768]; PAH [PMID 3298976, 7883047]; PSAT1 [PMID 8908429, 10559215, 10756023, 12633500, 13357462, 15016471 and 1 more]; RIMKLA [PMID 15606768]; SLC17A6 [PMID 8908429, 10559215, 10756023, 11432869, 12811560, 13357462 and 3 more]; SLC17A7 [PMID 8908429, 10559215, 10756023, 11432869, 12811560, 13357462 and 3 more]; SLC17A8 [PMID 8908429, 10559215, 10756023, 11432869, 12811560, 13357462 and 3 more]; SLC3A2 [PMID 7358676, 8908429, 10559215, 10756023, 13357462, 14770310 and 2 more]; SLC7A11 [PMID 7358676, 8908429, 10559215, 10756023, 13357462, 14770310 and 2 more]; TYW1 [PMID 7883047]; VDAC1 [PMID 7883047, 23233904]; VDAC2 [PMID 7883047]; VDAC3 [PMID 7883047].
KYAT1 controls consumption of S-substituted L-cysteine [PMID 7883047]; keto-phenylpyruvate [PMID 7883047].
KYAT1 controls production of L-phenylalanine zwitterion [PMID 7883047]; ammonium [PMID 7883047]; pyruvate [PMID 7883047]; thiol [PMID 7883047].